IPO8-RAN complex
Homo sapiens, CORUM

The import receptor IPO8 binds its substrate SRP19 (signal recognition particle) only in the absence of RanGTP, i.e. in the cytoplasm, and release them upon interaction with RanGTP which should happen in the nucleus where the RanGTP concentration is predicted to be high.

Synonyms: RANBP8-RanGTP complex
Functions: nucleus; cytoplasm; protein import into nucleus
Cell line: HeLa cells
Purification: affinity chromatography technology
Reference: PMID 11682607

Subunits (2):
- IPO8 (importin 8): Importin-8
- RAN (RAN, member RAS oncogene family): GTP-binding nuclear protein Ran
